Drug: Eflornithine (INN)
KEGG drug D07883

## Properties
  Formula: C6H12F2N2O2
  Exact mass: 182.0867
  Mol weight: 182.17

## Efficacy
  Antineoplastic, Antiprotozoal, Ornithine decarboxylase inhibitor

## Targets
  ODC1

## Pathways of the targets
  Arginine and proline metabolism (hsa00330)
  Glutathione metabolism (hsa00480)

## Classification
  Anatomical Therapeutic Chemical (ATC) classification > D DERMATOLOGICALS > D11 OTHER DERMATOLOGICAL PREPARATIONS > D11A OTHER DERMATOLOGICAL PREPARATIONS > D11AX Other dermatologicals > D11AX16 Eflornithine
  Anatomical Therapeutic Chemical (ATC) classification > L ANTINEOPLASTIC AND IMMUNOMODULATING AGENTS > L01 ANTINEOPLASTIC AGENTS > L01X OTHER ANTINEOPLASTIC AGENTS > L01XX Other antineoplastic agents > L01XX79 Eflornithine
  Anatomical Therapeutic Chemical (ATC) classification > P ANTIPARASITIC PRODUCTS, INSECTICIDES AND REPELLENTS > P01 ANTIPROTOZOALS > P01C AGENTS AGAINST LEISHMANIASIS AND TRYPANOSOMIASIS > P01CX Other agents against leishmaniasis and trypanosomiasis > P01CX03 Eflornithine
  Target-based classification of drugs > Enzymes > Lyases (EC4) > Carboxy-lyases > ODC1
  Antimicrobials > Antiparasitics > Agents against Leishmaniasis and Trypanosomiasis > Others

## Comment
  Same as: C07997
  ATC code: D11AX16 L01XX79 P01CX03
  Chemical structure group: DG00440
  Product (DG00440): D00829<US>

## Cross-references
  CAS: 67037-37-0
  PubChem: 96024579
  ChEBI: 41948
  LigandBox: D07883
  NIKKAJI: J290.818B
